Organism: Francisella tularensis subsp. tularensis (strain SCHU S4 / Schu 4)

Member: Elongation factor P, gene efp (FTT_0229c), UniProt Q5NI60
  Location: Cytoplasm
  Function: Involved in peptide bond synthesis. Alleviates ribosome stalling that occurs when 3 or more consecutive Pro residues or the sequence PPG is present in a protein, possibly by augmenting the peptidyl transferase activity of the ribosome. Modification of Lys-34 is required for alleviation.
  Evidence for the pathway: by sequence model

Pathway: polypeptide chain elongation (protein biosynthesis) in Francisella tularensis subsp. tularensis (strain SCHU S4 / Schu 4).
